Relations of Homo sapiens SLC27A6 in Comparative Toxicogenomics Database, through Pathway Commons
Gene-to-gene relations here were derived automatically, often by joining two papers through a shared chemical. They need not mean that one gene acts on the other.

SLC27A6 has its expression controlled by NOG [PMID 27188386]; TGFB1 [PMID 30165855].
SLC27A6 is affected by 17beta-estradiol [PMID 19619570, 30165855, 32622090]; 2,3,7,8-tetrachlorodibenzodioxine [PMID 19619570]; CGP 52608 [PMID 28238834]; aflatoxin B1 [PMID 20106945, 31555880]; all-trans-retinoic acid [PMID 23724009]; atrazine [PMID 22378314, 31315571]; benzo[a]pyrene [PMID 27901495, 31555880]; bis(2-ethylhexyl) phthalate [PMID 30284816, 31163220]; cyclosporin A [PMID 20106945]; dorsomorphin [PMID 27188386]; entinostat [PMID 27188386]; methotrexate [PMID 24449571]; nickel atom [PMID 24768652]; sunitinib [PMID 31533062]; trichostatin A [PMID 24935251, 26272509, 27188386]; triclosan [PMID 30510588]; valproic acid [PMID 23179753, 24383497, 24935251, 25979313, 26272509, 27188386 and 1 more].
SLC27A6 is in a complex with RORA.